Pathway figure: Golgi apparatus stress response pathway activated by AIV infection
Paper: H5 subtype avian influenza virus induces Golgi apparatus stress response via TFE3 pathway to promote virus replication. Yuncong Yin, et al. PLoS Pathog. 2024 Dec;20(12). PMC11627363, F7
Possible Homo sapiens genes, matched automatically to the figure's text: TFE3, ST3GAL6, ATP6V1A, MGAT2

Caption: AIV infection resulted in Golgi apparatus stress (GAS), characterized by swelling and fragmentation of the Golgi apparatus. During GAS response, the TFE3 pathway exhibited robust activation. The activation of the TFE3 pathway within the GAS response promoted endosome acidification and increased the transcription of glycosylation enzymes, thereby facilitating AIV replication
